Organism: Homo sapiens

Regulation collected from pathway and interaction resources:
FOXP3 (Forkhead box protein P3) regulates transcription of [this gene product] [HTRIdb; PMID 20554955]
NFE2L2 (Nuclear factor erythroid 2-related factor 2) induces transcription of [this gene product] [ExTRI, SIGNOR; PMID 15684387]
NRF1 (Nuclear respiratory factor 1) induces transcription of [this gene product] [ENCODE-proximal, ExTRI, SIGNOR; PMID 15684387]
Binding partners, no direction known: POLRMT [HINT, HPRD; PMID 12068295, 21278163, 22003127, 29149603]; TFAM [HINT, HPRD; PMID 12897151, 29149603, 12068295]; [this gene product] [HINT, HPRD; PMID 12068295, 29149603]

Intercellular roles and location: intracellular

Target: TFB2M
Identifier: Q9H5Q4
Protein name: Dimethyladenosine transferase 2, mitochondrial